Regulon: ykoK regulon
Species: Clostridium perfringens ATCC 13124
Database: RegPrecise 3
Biological process: Magnesium homeostasis
Effector: Magnesium ion, (Mg2+)
Regulator family: RF00380
Regulog: ykoK - Clostridiaceae
Regulator type: RNA regulatory element
Size: 1 genes in 1 operons
Method: comparative genomics reconstruction; positions are relative to the first gene's start codon

Regulated operons:
Operon mgtB
  Element: ATATTAATCGGTAGG... at -484 (score 75)
  mgtB (CPF_1153): Magnesium-translocating P-type ATPase (EC 3.6.3.2)
